# PRKAG1 (protein kinase AMP-activated non-catalytic subunit gamma 1)

Organism: Homo sapiens
Source: PhosphoSitePlus regulatory sites

Modified sites with a known effect (2):
- S192 phosphorylation: KPEFMSKsLEELQIG | domain CBS | function: activity, induced; intracellular localization | process: autophagy, induced | note: Phosphorylation at S192 and T284 plays important role in lysosomal activation of AMPK through lysosomal localization of the AMPK complex. | PMID 31983282
- T284 phosphorylation: LKCYLHEtLETIINR | domain CBS | function: activity, induced; intracellular localization | process: autophagy, induced | note: Phosphorylation at S192 and T284 plays important role in lysosomal activation of AMPK through lysosomal localization of the AMPK complex. | PMID 31983282

Protein type: Autophagy; Protein kinase, regulatory subunit
UniProt: P54619
